AMACR, alpha-methylacyl-CoA racemase (Homo sapiens)
===================================================

Lipid-related gene in the LIPID MAPS Proteome Database (LMP004774). Gene ID 23600. UniProt Q9UHK6.

Synonyms: AMACRD; CBAS4; RACE; RM
Alternate names: alpha-methylacyl-CoA racemase; 2-methylacyl-CoA racemase
Map Location: 5p13
EC Number: 5.1.99.4
Summary: This gene encodes a racemase. The encoded enzyme interconverts pristanoyl-CoA and C27-bile acylCoAs between their (R)- and (S)-stereoisomers. The conversion to the (S)-stereoisomers is necessary for degradation of these substrates by peroxisomal beta-oxidation. Encoded proteins from this locus localize to both mitochondria and peroxisomes. Mutations in this gene may be associated with adult-onset sensorimotor neuropathy, pigmentary retinopathy, and adrenomyeloneuropathy due to defects in bile acid synthesis. Alternatively spliced transcript variants have been described. Read-through transcription also exists between this gene and the upstream neighboring C1QTNF3 (C1q and tumor necrosis factor related protein 3) gene. [provided by RefSeq, Mar 2011]
Catalytic Activity: (2S)-2-methylacyl-CoA = (2R)-2-methylacyl-CoA.
Disease: Alpha-methylacyl-CoA racemase deficiency (AMACRD) [MIM
Disease: Congenital bile acid synthesis defect 4 (CBAS4) [MIM
Function: Racemization of 2-methyl-branched fatty acid CoA esters. Responsible for the conversion of pristanoyl-CoA and C27-bile acyl-CoAs to their (S)-stereoisomers.
Pathway: Lipid metabolism; bile acid biosynthesis.
Pathway: Lipid metabolism; fatty acid metabolism.
Similarity: Belongs to the CaiB/BaiF CoA-transferase family.
Subcellular Location: Peroxisome . Mitochondrion .
KEGG pathways: Peroxisome; Primary bile acid biosynthesis
Reactome pathways: Synthesis of bile acids and bile salts via 24-hydroxycholesterol
GO function: alpha-methylacyl-CoA racemase activity (IDA); receptor binding (IPI)
GO process: bile acid biosynthetic process (TAS); bile acid metabolic process (IDA); cellular lipid metabolic process (TAS); fatty acid beta-oxidation using acyl-CoA oxidase (TAS); small molecule metabolic process (TAS)
GO component: cytoplasm (IDA); mitochondrion (IDA); peroxisomal matrix (TAS); peroxisome (IDA)
Domains: CoA-transferase family III; CoA-transferase family III domain